Production of chain-extended cinnamoyl compounds by overexpressing two adjacent cluster-situated LuxR regulators in Streptomyces globisporus C-1027
Production of chain-extended cinnamoyl compounds by overexpressing two adjacent cluster-situated LuxR regulators in Streptomyces globisporus C-1027. Xingxing Li, et al. Front Microbiol. 2022;13:931180. PMC9381841, F3

Gene cluster mining and proposed biosynthetic pathway of globisporamic acid. (A) Genetic organizations of the BGCs of globisporamic acid and cinnamoyl moiety-containing compounds. The blue-shaded region represented the amino acid sequence alignment of PKS genes with their homologs. The chemical structure of the natural products from the corresponding BGCs was shown on the right. (B) Proposed biosynthetic process of globisporamic acid. The pathway putatively catalyzed by KS1-CLF1 (GlaE-GlaQ) or KS2-CLF2 (GlaF-GlaG) was highlighted in blue, while that catalyzed by KS3-CLF3 (GlaJ-GlaK) was highlighted in green.
